A biochemical reaction

Equation
Mycinamicin IV + NADPH + Oxygen + H+ <=> Mycinamicin V + NADP+ + H2O

Compounds
- H2O (C00001, H2O)
- NADPH (C00005, C21H30N7O17P3)
- NADP+ (C00006, C21H29N7O17P3)
- Oxygen (C00007, O2)
- H+ (C00080, H)
- Mycinamicin IV (C18846, C37H61NO11)
- Mycinamicin V (C18847, C37H61NO12)

Substrate-product pairs
- NADPH / NADP+ (RC00001)
- Mycinamicin IV / Mycinamicin V (RC03293)

Pathways
- Biosynthesis of 12-, 14- and 16-membered macrolides (map00522)
- Metabolic pathways (map01100)
- Biosynthesis of secondary metabolites (map01110)

Modules
- Mycinamicin biosynthesis, malonyl-CoA + methylmalonyl-CoA => protomycinolide IV => mycinamicin II (M00934)

The reaction described above: mycinamicin-IV,NADPH:oxygen oxidoreductase (14-hydroxylating)
KEGG reaction R10877

Enzymes
- (EC 1.14.13.-)

Orthologs
- mycinamicin IV hydroxylase/epoxidase (mycG, CYP107E1, K24390)
